# Dihydrodipicolinate synthase (dapA, b2478, UniProt P0A6L2); also called DHDPS

Organism: Escherichia coli K-12 MG1655
EC: 4.3.3.7
Location: Cytoplasm
General function: Involved in catalytic activity
Specific function: L-aspartate 4-semialdehyde + pyruvate = dihydrodipicolinate + 2 H(2)O

## Reactions
L-Aspartate-semialdehyde + Pyruvic acid => Hydrogen ion + Water + (2S,4S)-4-hydroxy-2,3,4,5-tetrahydrodipicolinate + (2S,4S)-4-Hydroxy-2,3,4,5-tetrahydrodipicolinate

## Pathways
Lysine biosynthesis (PW000771); Secondary Metabolites: threonine biosynthesis from aspartate (PW000976)

## Metabolites
(2S,4S)-4-Hydroxy-2,3,4,5-tetrahydrodipicolinate; 2,3-Dihydrodipicolinic acid; Hydrogen ion; L-Aspartate-semialdehyde; Pyruvic acid; Water

## Gene Ontology
Function: carbon-oxygen lyase activity; catalytic activity; dihydrodipicolinate synthase activity; hydro-lyase activity; lyase activity
Process: carboxylic acid biosynthetic process; cellular metabolic process; diaminopimelate biosynthetic process; metabolic process; organic acid biosynthetic process; organic acid metabolic process

## References
PMID 9278503, PMID 8993314, PMID 1885529, PMID 16185069, PMID 16041077, PMID 15066435, PMID 16738553, PMID 1463470, PMID 9298646, PMID 7853400, PMID 3514578, PMID 2120198, PMID 9600841, PMID 9205837